Organism: Homo sapiens

Regulation collected from pathway and interaction resources:
- BIRC6+RPS27A complex activates [this gene product] [SIGNOR; PMID 34199813]
- BIRC6+UBA52 complex activates [this gene product] [SIGNOR; PMID 34199813]
- BIRC6+UBB complex activates [this gene product] [SIGNOR; PMID 34199813]
- BIRC6+UBC complex activates [this gene product] [SIGNOR; PMID 34199813]
- CNOT1+CNOT10+CNOT11+CNOT2+CNOT3+CNOT4+CNOT6+CNOT6L+CNOT7+CNOT8+CNOT9+TNKS1BP1 complex inhibits [this gene product] [SIGNOR; PMID 31320642]
- RPS27A+UBE2A complex activates [this gene product] [SIGNOR; PMID 34199813]
- RPS27A+UBE2B complex activates [this gene product] [SIGNOR; PMID 34199813]
- RPS27A+UBE2C complex activates [this gene product] [SIGNOR; PMID 34199813]
- RPS27A+UBE2D1 complex activates [this gene product] [SIGNOR; PMID 34199813]
- RPS27A+UBE2D2 complex activates [this gene product] [SIGNOR; PMID 34199813]
- RPS27A+UBE2D3 complex activates [this gene product] [SIGNOR; PMID 34199813]
- RPS27A+UBE2D4 complex activates [this gene product] [SIGNOR; PMID 34199813]
- RPS27A+UBE2E1 complex activates [this gene product] [SIGNOR; PMID 34199813]
- RPS27A+UBE2E2 complex activates [this gene product] [SIGNOR; PMID 34199813]
- RPS27A+UBE2E3 complex activates [this gene product] [SIGNOR; PMID 34199813]
- RPS27A+UBE2G1 complex activates [this gene product] [SIGNOR; PMID 34199813]
- RPS27A+UBE2G2 complex activates [this gene product] [SIGNOR; PMID 34199813]
- RPS27A+UBE2H complex activates [this gene product] [SIGNOR; PMID 34199813]
- RPS27A+UBE2I complex activates [this gene product] [SIGNOR; PMID 34199813]
- RPS27A+UBE2J1 complex activates [this gene product] [SIGNOR; PMID 34199813]
- RPS27A+UBE2J2 complex activates [this gene product] [SIGNOR; PMID 34199813]
- RPS27A+UBE2K complex activates [this gene product] [SIGNOR; PMID 34199813]
- RPS27A+UBE2L3 complex activates [this gene product] [SIGNOR; PMID 34199813]
- RPS27A+UBE2L5 complex activates [this gene product] [SIGNOR; PMID 34199813]
- RPS27A+UBE2L6 complex activates [this gene product] [SIGNOR; PMID 34199813]
- RPS27A+UBE2M complex activates [this gene product] [SIGNOR; PMID 34199813]
- RPS27A+UBE2N complex activates [this gene product] [SIGNOR; PMID 34199813]
- RPS27A+UBE2NL complex activates [this gene product] [SIGNOR; PMID 34199813]
- RPS27A+UBE2Q1 complex activates [this gene product] [SIGNOR; PMID 34199813]
- RPS27A+UBE2Q2 complex activates [this gene product] [SIGNOR; PMID 34199813]
- RPS27A+UBE2R2 complex activates [this gene product] [SIGNOR; PMID 34199813]
- RPS27A+UBE2S complex activates [this gene product] [SIGNOR; PMID 34199813]
- RPS27A+UBE2T complex activates [this gene product] [SIGNOR; PMID 34199813]
- RPS27A+UBE2U complex activates [this gene product] [SIGNOR; PMID 34199813]
- RPS27A+UBE2V1 complex activates [this gene product] [SIGNOR; PMID 34199813]
- RPS27A+UBE2V2 complex activates [this gene product] [SIGNOR; PMID 34199813]
- RPS27A+UBE2W complex activates [this gene product] [SIGNOR; PMID 34199813]
- RPS27A+UBE2Z complex activates [this gene product] [SIGNOR; PMID 34199813]
- UBA52+UBE2A complex activates [this gene product] [SIGNOR; PMID 34199813]
- UBA52+UBE2B complex activates [this gene product] [SIGNOR; PMID 34199813]
- UBA52+UBE2C complex activates [this gene product] [SIGNOR; PMID 34199813]
- UBA52+UBE2D1 complex activates [this gene product] [SIGNOR; PMID 34199813]
- UBA52+UBE2D2 complex activates [this gene product] [SIGNOR; PMID 34199813]
- UBA52+UBE2D3 complex activates [this gene product] [SIGNOR; PMID 34199813]
- UBA52+UBE2D4 complex activates [this gene product] [SIGNOR; PMID 34199813]
- UBA52+UBE2E1 complex activates [this gene product] [SIGNOR; PMID 34199813]
- UBA52+UBE2E2 complex activates [this gene product] [SIGNOR; PMID 34199813]
- UBA52+UBE2E3 complex activates [this gene product] [SIGNOR; PMID 34199813]
- UBA52+UBE2G1 complex activates [this gene product] [SIGNOR; PMID 34199813]
- UBA52+UBE2G2 complex activates [this gene product] [SIGNOR; PMID 34199813]
- UBA52+UBE2H complex activates [this gene product] [SIGNOR; PMID 34199813]
- UBA52+UBE2I complex activates [this gene product] [SIGNOR; PMID 34199813]
- UBA52+UBE2J1 complex activates [this gene product] [SIGNOR; PMID 34199813]
- UBA52+UBE2J2 complex activates [this gene product] [SIGNOR; PMID 34199813]
- UBA52+UBE2K complex activates [this gene product] [SIGNOR; PMID 34199813]
- UBA52+UBE2L3 complex activates [this gene product] [SIGNOR; PMID 34199813]
- UBA52+UBE2L5 complex activates [this gene product] [SIGNOR; PMID 34199813]
- UBA52+UBE2L6 complex activates [this gene product] [SIGNOR; PMID 34199813]
- UBA52+UBE2M complex activates [this gene product] [SIGNOR; PMID 34199813]
- UBA52+UBE2N complex activates [this gene product] [SIGNOR; PMID 34199813]
- UBA52+UBE2NL complex activates [this gene product] [SIGNOR; PMID 34199813]
- UBA52+UBE2Q1 complex activates [this gene product] [SIGNOR; PMID 34199813]
- UBA52+UBE2Q2 complex activates [this gene product] [SIGNOR; PMID 34199813]
- UBA52+UBE2R2 complex activates [this gene product] [SIGNOR; PMID 34199813]
- UBA52+UBE2S complex activates [this gene product] [SIGNOR; PMID 34199813]
- UBA52+UBE2T complex activates [this gene product] [SIGNOR; PMID 34199813]
- UBA52+UBE2U complex activates [this gene product] [SIGNOR; PMID 34199813]
- UBA52+UBE2V1 complex activates [this gene product] [SIGNOR; PMID 34199813]
- UBA52+UBE2V2 complex activates [this gene product] [SIGNOR; PMID 34199813]
- UBA52+UBE2W complex activates [this gene product] [SIGNOR; PMID 34199813]
- UBA52+UBE2Z complex activates [this gene product] [SIGNOR; PMID 34199813]
- UBB+UBE2A complex activates [this gene product] [SIGNOR; PMID 34199813]
- UBB+UBE2B complex activates [this gene product] [SIGNOR; PMID 34199813]
- UBB+UBE2C complex activates [this gene product] [SIGNOR; PMID 34199813]
- UBB+UBE2D1 complex activates [this gene product] [SIGNOR; PMID 34199813]
- UBB+UBE2D2 complex activates [this gene product] [SIGNOR; PMID 34199813]
- UBB+UBE2D3 complex activates [this gene product] [SIGNOR; PMID 34199813]
- UBB+UBE2D4 complex activates [this gene product] [SIGNOR; PMID 34199813]
- UBB+UBE2E1 complex activates [this gene product] [SIGNOR; PMID 34199813]
- UBB+UBE2E2 complex activates [this gene product] [SIGNOR; PMID 34199813]
- UBB+UBE2E3 complex activates [this gene product] [SIGNOR; PMID 34199813]
- UBB+UBE2G1 complex activates [this gene product] [SIGNOR; PMID 34199813]
- UBB+UBE2G2 complex activates [this gene product] [SIGNOR; PMID 34199813]
- UBB+UBE2H complex activates [this gene product] [SIGNOR; PMID 34199813]
- UBB+UBE2I complex activates [this gene product] [SIGNOR; PMID 34199813]
- UBB+UBE2J1 complex activates [this gene product] [SIGNOR; PMID 34199813]
- UBB+UBE2J2 complex activates [this gene product] [SIGNOR; PMID 34199813]
- UBB+UBE2K complex activates [this gene product] [SIGNOR; PMID 34199813]
- UBB+UBE2L3 complex activates [this gene product] [SIGNOR; PMID 34199813]
- UBB+UBE2L5 complex activates [this gene product] [SIGNOR; PMID 34199813]
- UBB+UBE2L6 complex activates [this gene product] [SIGNOR; PMID 34199813]
- UBB+UBE2M complex activates [this gene product] [SIGNOR; PMID 34199813]
- UBB+UBE2N complex activates [this gene product] [SIGNOR; PMID 34199813]
- UBB+UBE2NL complex activates [this gene product] [SIGNOR; PMID 34199813]
- UBB+UBE2Q1 complex activates [this gene product] [SIGNOR; PMID 34199813]
- UBB+UBE2Q2 complex activates [this gene product] [SIGNOR; PMID 34199813]
- UBB+UBE2R2 complex activates [this gene product] [SIGNOR; PMID 34199813]
- UBB+UBE2S complex activates [this gene product] [SIGNOR; PMID 34199813]
- UBB+UBE2T complex activates [this gene product] [SIGNOR; PMID 34199813]
- UBB+UBE2U complex activates [this gene product] [SIGNOR; PMID 34199813]
- UBB+UBE2V1 complex activates [this gene product] [SIGNOR; PMID 34199813]
- UBB+UBE2V2 complex activates [this gene product] [SIGNOR; PMID 34199813]
- UBB+UBE2W complex activates [this gene product] [SIGNOR; PMID 34199813]
- UBB+UBE2Z complex activates [this gene product] [SIGNOR; PMID 34199813]
- UBC+UBE2A complex activates [this gene product] [SIGNOR; PMID 34199813]
- UBC+UBE2B complex activates [this gene product] [SIGNOR; PMID 34199813]
- UBC+UBE2C complex activates [this gene product] [SIGNOR; PMID 34199813]
- UBC+UBE2D1 complex activates [this gene product] [SIGNOR; PMID 34199813]
- UBC+UBE2D2 complex activates [this gene product] [SIGNOR; PMID 34199813]
- UBC+UBE2D3 complex activates [this gene product] [SIGNOR; PMID 34199813]
- UBC+UBE2D4 complex activates [this gene product] [SIGNOR; PMID 34199813]
- UBC+UBE2E1 complex activates [this gene product] [SIGNOR; PMID 34199813]
- UBC+UBE2E2 complex activates [this gene product] [SIGNOR; PMID 34199813]
- UBC+UBE2E3 complex activates [this gene product] [SIGNOR; PMID 34199813]
- UBC+UBE2G1 complex activates [this gene product] [SIGNOR; PMID 34199813]
- UBC+UBE2G2 complex activates [this gene product] [SIGNOR; PMID 34199813]
- UBC+UBE2H complex activates [this gene product] [SIGNOR; PMID 34199813]
- UBC+UBE2I complex activates [this gene product] [SIGNOR; PMID 34199813]
- UBC+UBE2J1 complex activates [this gene product] [SIGNOR; PMID 34199813]
- UBC+UBE2J2 complex activates [this gene product] [SIGNOR; PMID 34199813]
- UBC+UBE2K complex activates [this gene product] [SIGNOR; PMID 34199813]
- UBC+UBE2L3 complex activates [this gene product] [SIGNOR; PMID 34199813]
- UBC+UBE2L5 complex activates [this gene product] [SIGNOR; PMID 34199813]
- UBC+UBE2L6 complex activates [this gene product] [SIGNOR; PMID 34199813]
- UBC+UBE2M complex activates [this gene product] [SIGNOR; PMID 34199813]
- UBC+UBE2N complex activates [this gene product] [SIGNOR; PMID 34199813]
- UBC+UBE2NL complex activates [this gene product] [SIGNOR; PMID 34199813]
- UBC+UBE2Q1 complex activates [this gene product] [SIGNOR; PMID 34199813]
- UBC+UBE2Q2 complex activates [this gene product] [SIGNOR; PMID 34199813]
- UBC+UBE2R2 complex activates [this gene product] [SIGNOR; PMID 34199813]
- UBC+UBE2S complex activates [this gene product] [SIGNOR; PMID 34199813]
- UBC+UBE2T complex activates [this gene product] [SIGNOR; PMID 34199813]
- UBC+UBE2U complex activates [this gene product] [SIGNOR; PMID 34199813]
- UBC+UBE2V1 complex activates [this gene product] [SIGNOR; PMID 34199813]
- UBC+UBE2V2 complex activates [this gene product] [SIGNOR; PMID 34199813]
- UBC+UBE2W complex activates [this gene product] [SIGNOR; PMID 34199813]
- UBC+UBE2Z complex activates [this gene product] [SIGNOR; PMID 34199813]
- Signalling regulators without a cited paper, each inhibits [this gene product]: ICOS [Wang]
- GATA2 (Endothelial transcription factor GATA-2) induces transcription of [this gene product] [ExTRI, NTNU.Curated; PMID 25062971]
- STAT3 (Signal transducer and activator of transcription 3) induces transcription of [this gene product] [ExTRI, NTNU.Curated; PMID 25062971]
- CNOT1+CNOT10+CNOT11+CNOT2+CNOT3+CNOT4+CNOT6+CNOT6L+CNOT7+CNOT8+CNOT9+TNKS1BP1 complex represses the mRNA of [this gene product] [SIGNOR; PMID 31320642]
- Binding partners, no direction known: [this gene product] [BioGRID, HINT; PMID 31451648, 25026078, 25504471, 25697406]

Intercellular roles and location: intracellular

Target: RC3H1
Identifier: Q5TC82
Protein name: Roquin-1